Automatic matches of the figure's words to Homo sapiens gene names (unchecked): ANGPTL8, ANGPTL4, LRP6

Caption: KKS pathway, inflammation, MMP, and oxidative stress are all involved in the process of DR, and they are closely related to each other. The inflammation response can activate the KKS pathway, MMP and oxidative stress, and bradykinin produced by KKS, MMP and ROS induced by oxidative stress in turn promote the inflammatory response. Besides, oxidative stress can activate MMP via ROS, and MMP can promote oxidative stress by damaging mitochondria. As for association with VEGF, KKS function independently in the vitreous, while inflammation elevate the expression of VEGF and in turn VEGF intensify the inflammation response. Oxidative stress downregulates certain mi-Rs, which ultimately increase the expression of VEGF, and VEGF can increase the expression of MMP-9. Apart from these four pathways, there are some other molecules are involved, some of them are protective molecules and others are destructive. DR: Diabetic retinopathy; KKS: Kallikrein-Kinin System; MMP: Matrix metalloproteinase; VEGF: Vascular endothelial growth factor; ROS: Reactive oxygen species.
Paper: Molecules related to diabetic retinopathy in the vitreous and involved pathways. Hua-Qin Xia, et al. Int J Ophthalmol. 2022;15(7):1180-1189. PMC9318090, F2
Pathway figure: Scheme of molecules and pathways involved in DR and their relationship
